# acetolactate synthase / acetohydroxybutanoate synthase 3

Organism: Escherichia coli K-12

## Reactions catalysed
2-Ketobutyric acid + Hydrogen Ion + Pyruvic acid => Carbon dioxide + (S)-2-Aceto-2-hydroxybutanoic acid
Pyruvic acid => Carbon dioxide + 2-Acetolactate 

## Reactions it takes part in
acetolactate synthase III small subunit => acetolactate synthase / acetohydroxybutanoate synthase 3
acetolactate synthase III => acetolactate synthase / acetohydroxybutanoate synthase 3

## Subunits
Acetolactate synthase isozyme 3 large subunit (ilvI, UniProt P00893), 2 copies, EC 2.2.1.6. Involved in magnesium ion binding. 2 pyruvate = 2-acetolactate + CO(2).
Acetolactate synthase isozyme 3 small subunit (ilvH, UniProt P00894), 2 copies, EC 2.2.1.6. Involved in acetolactate synthase activity. 2 pyruvate = 2-acetolactate + CO(2).